Genetic determinants of lipid metabolism and targets for lipid-lowering therapies
Genetic determinants of lipid metabolism in cardioprotection: From mechanisms to clinical practice. Mia Manojlovic, et al. Biomol Biomed. 2026 Jan 26;26(6). PMC12873742, F1

Genetic determinants of lipid metabolism and targets for lipid-lowering therapies. In the liver, cholesterol is synthesized from citrate through ACLY and HMGCR, which are targeted by bempedoic acid and statins, respectively. Cholesterol is incorporated into VLDL, which contain Apo B100, and are secreted into circulation. VLDL is progressively metabolized into IDL and LDL. LDL is cleared from circulation via LDLR on hepatocytes. PCSK9 binds to LDLRs, leading to their degradation. PCSK9 inhibitors enhance LDLR recycling, increasing LDL clearance. Intestinal mucosal cells secrete the TAG-rich chylomicrons, produced primarily from dietary lipids. LPL degrades the TAG in the chylomicrons, subsequently CMRs-cholesteryl ester rich chylomicrons, are formed. LPL activity is inhibited by ANGPTL and ApoC3. They are targeted by monoclonal antibodies evinacumab (anti-ANGPTL3), and antisense oligonucleotides volanesorsen (targeting ApoC3), enhancing triglyceride clearance. HDL particles are involved in the reverse cholesterol transport. Free cholesterol from peripheral tissues is exported via ABCA1 to nascent HDL, which goes on to mature through remodeling into HDL2 and HDL3. CETP mediates an exchange of lipids by transferring CE from HDL to VLDL/LDL; and TAG from VLDL/LDL to HDL. Hepatic lipase hydrolyses triglycerides and phospholipids in HDL2, transforming it back to HDL3 and making it ready to repeat the cholesterol collection process. Mature HDL delivers cholesterol to the liver through SR-BI, completing the reverse transport pathway. An indirect pathway for delivery of cholesterol to the liver also occurs, where the cholesteryl esters are transferred from HDL to VLDL/LDL by CETP and eventually delivered to the liver where these particles are taken up by hepatic LDLR. Together, these mechanisms regulate lipid metabolism and serve as targets for various lipid-lowering therapies aimed at reducing cardiovascular risk. Abbreviations: ACLY: Adenosine triphosphate citrate lyase; HMGCR: HMG-CoA reductase; VLDL: Very low-density lipoprotein; Apo: Apolipoprotein; IDL: Intermediate-density lipoprotein; LDL: Low-density lipoprotein; LDLR: Low-density lipoprotein receptor; PCSK9: Proprotein convertase subtilisin/kexin type 9; TAG: Triacylgyceride; CM: Chylomicron; LPL: Lipoprotein lipase; CMR: Chylomicron remnant; ANGPTL: Angiopoietin-like proteins; HDL: High-density lipoprotein; ABCA1: ATP-binding cassette transporter A1; CETP: Cholesteryl ester transfer protein; CE: Cholesteryl esters; SR-BI: Scavenger receptor class B type I; GOF: Gain-of-function mutations; LOF: Loss-of-function mutations. Created in BioRender. Mahmoud, D. (2025) https://BioRender.com/6soka2d

Candidate Homo sapiens genes, from OCR of the figure and alias matching: HMGCR, CETP, HDL3, ABCA1, APOB, PCSK9, LDLR, LPL, APOC3
